Aspartate carbamoyltransferase (gene PYRB, UniProt Q8A9S3, HMDBP12458); also called Aspartate transcarbamylase, ATCase

Organism: Bacteroides thetaiotaomicron VPI-5482
EC: 2.1.3.2
Domains: OTCace (PF00185), OTCace_N (PF02729)

Pathways
Alanine, aspartate and glutamate metabolism (map00250); Biosynthesis of cofactors (map01240); Pyrimidine metabolism (map00240); UMP biosynthesis via de novo pathway

Associated metabolites
Carbamoyl

Gene Ontology
Biological process: cellular amino acid metabolic process; nitrogen compound metabolic process; 'de novo' pyrimidine nucleobase biosynthetic process; 'de novo' UMP biosynthetic process
Cellular component: cytosol; cytoplasm
Molecular function: amino acid binding; aspartate carbamoyltransferase activity

References
PMID 12663928